Regulon: ArgR regulon
Organism: Mycobacterium vanbaalenii PYR-1
Source: RegPrecise 3
Regulator type: Transcription factor
Regulation mode: repressor (activator)
Size: 8 genes in 1 operons
Method: comparative genomics reconstruction; positions are relative to the first gene's start codon
Biological process: Arginine biosynthesis
Effector: Arginine
Regulator family: ArgR
Regulator locus tag: Mvan_3309
Regulog: ArgR - Mycobacteriaceae

Regulated operons:
Operon argC-argJ-argB-argD-argF-argR-argG-argH
  Site: TTTGCGGCTTAGTGCATA at -37 (score 5.1)
  argC (Mvan_3314): N-acetyl-gamma-glutamyl-phosphate reductase (EC 1.2.1.38)
  argJ (Mvan_3313): Glutamate N-acetyltransferase (EC 2.3.1.35) / N-acetylglutamate synthase (EC 2.3.1.1)
  argB (Mvan_3312): Acetylglutamate kinase (EC 2.7.2.8)
  argD (Mvan_3311): Acetylornithine aminotransferase (EC 2.6.1.11)
  argF (Mvan_3310): Ornithine carbamoyltransferase (EC 2.1.3.3)
  argR (Mvan_3309): Arginine metabolism transcriptional regulator ArgR, ArgR family
  argG (Mvan_3308): Argininosuccinate synthase (EC 6.3.4.5)
  argH (Mvan_3307): Argininosuccinate lyase (EC 4.3.2.1)
